Lyn (LYN proto-oncogene, Src family tyrosine kinase)
Homo sapiens, Phospho.ELM

Substrates and sites (20):
- LYN (LYN proto-oncogene, Src family tyrosine kinase): Y397 GLARVIEDNEYTAREGAKFPI; PMID 8530369
- FCGR2A (Fc gamma receptor IIa): Y281 KRQLEETNNDYETADGGYMTL; Y288 NNDYETADGGYMTLNPRAPTD; Y304 RAPTDDDKNIYLTLPPNDHVN; PMID 8756631
- CD19 (CD19 molecule): Y500 REATSLGSQSYEDMRGILYAA; Y531 GPNHEEDADSYENMDNPDGPD; PMID 10933394
- FCGR2B (Fc gamma receptor IIb): Y292 DKVGAENTITYSLLMHPDALE; PMID 8756631
- PLCG2 (phospholipase C gamma 2): Y743 YPVTPELLERYNMERDINSLY; PMID 12181444
- NMT1 (N-myristoyltransferase 1): Y117 KTMEEASKRSYQFWDTQPVPK; Y180 KELYTLLNENYVEDDDNMFRF; PMID 11594778
- FCGR2C (Fc gamma receptor IIc (gene/pseudogene)): Y310 RAPTDDDKNIYLTLPPNDHVN; PMID 8756631
- MAP2 (microtubule associated protein 2): Y67 AFGEHGSQGTYSNTKENGING; PMID 15536091
- CD79A (CD79a molecule): Y188 AGDEYEDENLYEGLNLDDCSM; PMID 9531288
- SLAMF1 (signaling lymphocytic activation molecule family member 1): Y327 SVQETNSITVYASVTLPES; PMID 15315965
- SLC4A1 (solute carrier family 4 member 1 (Diego blood group)): Y8 MEELQDDYEDMMEENLEQ; Y21 MMEENLEQEEYEDPDIPESQM; Y359 SSPAKPDSSFYKGLDLNGGPD; Y904 TFDEEEGRDEYDEVAMPV; PMID 10942405
- HCLS1 (hematopoietic cell-specific Lyn substrate 1): Y222 FNEMEAPTTAYKKTTPIEAAS; Y378 PEPEPEPENDYEDVEEMDRHE; Y397 HEQEDEPEGDYEEVLEPEDSS; PMID 10066823, 9104825
- PPP1R8 (protein phosphatase 1 regulatory subunit 8): Y264 MQNFAFSGGLYGGLPPTHSEA; Y335 EAVNEPKKKKYAKEAWPGKKP; PMID 11104670
- STAT5A (signal transducer and activator of transcription 5A): Y694 TPVLAKAVDGYVKPQIKQVVP; PMID 11641791
- TRPV4 (transient receptor potential cation channel subfamily V member 4): Y253 HIAIERRCKHYVELLVAQGAD; PMID 12538589
- CSNK2A1 (casein kinase 2 alpha 1): Y255 IAKVLGTEDLYDYIDKYNIEL; PMID 12628006
- BTK (Bruton tyrosine kinase): Y551 GLSRYVLDDEYTSSVGSKFPV; PMID 8630736
- EPOR (erythropoietin receptor): Y368 PVGSEHAQDTYLVLDKWLLPR; PMID 10579919
- CD79B (CD79b molecule): Y196 SKAGMEEDHTYEGLDIDQTAT; Y207 EGLDIDQTATYEDIVTLRTGE; PMID 9531288
- RGS16 (regulator of G protein signaling 16): Y177 SYPRFLKSPAYRDLAAQASAA; PMID 12588871
